Kinetic measurements of one enzymatic reaction
Antirrhinum majus: 8-oxogeranial reductase (EC 1.3.1.123), ISY (A0A221J5P3). Source: Inverted stereocontrol of iridoid synthase in snapdragon (PMID 28701463).
  forward direction; rate law Michaelis-Menten; recombinant; 25 °C; concentration(NADPH) 5e-05 M, kcat 0.72 ± 0.02 s^-1, concentration(8-Oxogeranial) 6.6e-07 to 5e-06 M, Km(8-Oxogeranial) 1.1e-06 ± 1e-07 M, concentration(unknown compound) 2e-08 M

Reaction: H+ + NADPH + 8-Oxogeranial <-> NADP+ + (R)-8-Oxocitronellyl enol (SABIO-RK)